Reaction: UDP-alpha-D-glucose:beta-D-glucosyl-crocetin beta-1,6-glucosyltransferase
KEGG reaction R10988

Equation:
UDP-glucose + beta-D-Glucosyl crocetin <=> UDP + beta-D-Gentiobiosyl crocetin

Compounds:
* UDP (C00015, C9H14N2O12P2)
* UDP-glucose (C00029, C15H24N2O17P2)
* beta-D-Glucosyl crocetin (C19867, C26H34O9)
* beta-D-Gentiobiosyl crocetin (C19869, C32H44O14)

Substrate-product pairs:
* UDP / UDP-glucose (RC00005)
* beta-D-Glucosyl crocetin / beta-D-Gentiobiosyl crocetin (RC00059)

Pathways:
* Biosynthesis of various plant secondary metabolites (map00999)
* Metabolic pathways (map01100)
* Biosynthesis of secondary metabolites (map01110)

Modules:
* Crocin biosynthesis, crocetin => crocin (M00900)

Enzymes:
* beta-D-glucosyl crocetin beta-1,6-glucosyltransferase (EC 2.4.1.330)

Orthologs:
* beta-D-glucosyl crocetin beta-1,6-glucosyltransferase (UGT94E5, K21354)

Cross-references:
* RHEA: 42391
